pentaketide chromone biosynthesis (MetaCyc pathway; reactions matched in BKMS-react)

- 5,7-dihydroxy-2-methylchromone synthase (EC 2.3.1.216): 5 malonyl-CoA = 5 CoA + 5,7-dihydroxy-2-methyl-4H-chromen-4-one + 5 CO2 + H2O
   note: natural substrates
   ids: MetaCyc RXN-11; BRENDA BR50408
Gene names in square brackets are Swiss-Prot proteins with that EC number.